FdsR regulon
Burkholderia xenovorans LB400, RegPrecise 3

Biological process: Formate oxydation
Effector: Formate
Regulator family: ModE
Regulator locus tag: Bxe_A0967
Regulog: FdsR - Burkholderia
Regulator type: Transcription factor
Regulation mode: repressor (activator)
Size: 5 genes in 2 operons
Method: comparative genomics reconstruction; positions are relative to the first gene's start codon

Regulated operons:
- fdsG-fdsB-fdsA-fdsD. Site: TTATGAATGACAAGTGCATAT at -43 (score 5.3). Genes: fdsG (Bxe_A0966): NAD-dependent formate dehydrogenase (EC 1.2.1.2), gamma subunit; fdsB (Bxe_A0965): NAD-dependent formate dehydrogenase (EC 1.2.1.2), beta subunit; fdsA (Bxe_A0964): NAD-dependent formate dehydrogenase (EC 1.2.1.2), alpha subunit; fdsD (Bxe_A0963): NAD-dependent formate dehydrogenase (EC 1.2.1.2), delta subunit.
- fdsR. Site: ATATGCACTTGTCATTCATAA at -112 (score 5.3). Genes: fdsR (Bxe_A0967): Formate dehydrogenase transcriptional regulator FdsR, ModE family.
